Rorc (RAR-related orphan receptor gamma)
Mus musculus, PhosphoSitePlus regulatory sites

Protein type: DNA-binding; Nuclear receptor; Transcription factor
UniProt: P51450-2

Modified sites with a known effect (9):
- K31 sumoylation: VITCEGCkGFFRRSQ | function: molecular association, regulation | process: cell differentiation, induced; transcription, altered | protein binding: SRC-1 (induced); GCN5 (induced) | PMID 30451821
- K69 ubiquitylation: CQHCRLQkCLALGMS | domain zf-C4 | process: cell differentiation, induced | PMID 28846085
- K190 acetylation: PYSNTLAkTEVQGAS | function: molecular association, regulation; acetylation; intracellular localization | process: transcription, induced | note: SIRT6 promotes RORC recruitment to the IL-17A  promoter inducing transcription of IL-17A, causing airway remodeling and severe asthma | PMID 38135684
- S203 phosphorylation: ASCHLEYsPERGKAE | process: transcription, altered | PMID 35294872
- K256 ubiquitylation: YLVQNVCkSFRETCQ | function: molecular association, regulation | process: transcription, induced; signaling pathway regulation | other binding: DNA (induced) | note: RORC-K256R impairs the signaling  pathway for the pathogenesis of EAE but not for the TH17 differentiation;  K256 fails to bind to and activate Runx1 expression critical for TH17-mediated EAE | PMID 36269826
- S337 phosphorylation: VEFAKRLsGFMELCQ | domain Hormone_recep | function: protein degradation; molecular association, regulation; ubiquitination | process: transcription, inhibited | protein binding: ITCH (induced) | PMID 36103814
- S376 phosphorylation: GCSELISsIFDFSHF | domain Hormone_recep | process: cell differentiation, induced; transcription, induced | PMID 28667162
- K446 ubiquitylation: LLAKLPPkGKLRSLC | domain Hormone_recep | function: molecular association, regulation | process: cell differentiation, inhibited; transcription, inhibited | protein binding: SRC-1 (disrupted) | PMID 27430721
- S484 phosphorylation: PLYKELFsTDVESPE | process: cell differentiation, inhibited; transcription, inhibited | PMID 28667162
